Pathway figure: Therapeutic strategies targeting metabolism between GAMs and Gliomas
Paper: Microglia and macrophage metabolism: a regulator of cerebral gliomas. Yue Deng, et al. Cell Biosci. 2024;14(NA). PMC11022384, F5
Text mining of the figure suggests these Homo sapiens genes: ARG1, SQLE, NR4A2, QPRT, ABCG1, ABCA1, DHCR7, APOA1

Caption: Therapeutic strategies targeting metabolism between GAMs and Gliomas. a Therapeutic strategies targeting arginine metabolism. ADI-PEG20, an arginine consumer, decomposes arginine in the TME, and induces upregulation of NOS2 expression and downregulation of Arg1 to promote M1-like polarization. In addition, ADI-PEG20 enhances the phagocytic ability of GAMs, and promotes the M1-like factors secretion. b Therapeutic strategies targeting tryptophan metabolism. Endogenous tryptophan metabolites and the NAD+ precursor quinolinic acid render gliomas resistant to radiotherapy and chemotherapy. Alkylating agents may alleviate therapeutic resistance by depleting intracellular NAD+. c Therapeutic strategies targeting glucose metabolism. HOE-642, an inhibitor of NHE1, significantly promotes infiltration of GAMs and T cells, upregulates mitochondrial OXPHOS pathway genes, enhances mitochondrial activity in immune cells, and diminishes glycolysis in GAMs and T cells. d Therapeutic strategies using microglia-derived sEV. Microglia-derived sEV carrying miR-124 alters the metabolism of glioma cells and reduces the release of lactate, NO and glutamate. In addition, sEV increases the expression of Glu transporter Glt-1 in astrocytes. e Therapeutic strategies targeting lipid metabolism. NR4A2 or SQLE inhibitors suppress tumor growth and reversed CD8+ T cell exhaustion. NR-encased hydrogel system and oncolytic adenovirus loaded with ApoA1 activate anti-tumor immunity through targeting the disordered cholesterol metabolism in GBMs. NOS2, nitric oxide synthase 2; NO, nitric oxide; Arg1, arginase 1; Trp, tryptophan; TDO, tryptophan-2,3-dioxygenase; 3-HA, 3-hydroxyanthranilic acid; 3-HAO, 3-hydroxy-anthranilic acid oxygenase; QPRT, quinolinic acid phosphoribosyl transferase; NHE1, Na/H exchanger isomer 1; OXPHOS, oxidative phosphorylation; sEV, small extracellular vesicles; Glt-1, glutamate transporter type 1; NR4A2, nuclear receptor subfamily 4 group A member 2; SQLE, squalene monooxygenase; ApoA1, apolipoprotein A1; DHCR7, 7-dehydrocholesterol reductase
